Sun2: innate immunity interactions
Curated in InnateDB. Organism: Mus musculus.

Eed physically associates with Sun2 (physical association). coimmunoprecipitation, stem cell, embryo, PMID 24457600